Spectrophotometric Assays for Sensing Tyrosinase Activity and Their Applications
Spectrophotometric Assays for Sensing Tyrosinase Activity and Their Applications. Yu-Fan Fan, et al. Biosensors (Basel). 2021 Aug;11(8):290. PMC8393227, F2

Biosynthetic pathway of melanin [,,]. DQ: dopaquinone; L-Dopa: L-3,4-dihydroxyphenylalanine; DHICA: 5,6-dihydroxyindole-2 carboxylic acid; DHI: 5,6-dihydroxyindole; ICAQ: indole-2-carboxylic acid-5,6-quinone; IQ: indole-5,6-quinone; HBTA: 5-hydroxy-1,4-benzothiazinylalanine.

Automatic matches of the figure's words to Homo sapiens gene names (unchecked): TYR
